CLB5 (SGD:S000006324)
Organism: Saccharomyces cerevisiae S288C
Type: Gene Ontology causal activity model

Annotated activities:
- CLB5 has cyclin-dependent protein serine/threonine kinase regulator activity [direct assay: PMID 7954792]
- CLB5 acts in G2/M transition of mitotic cell cycle [mutant phenotype: PMID 8319908]
- CLB5 acts in premeiotic DNA replication [genetic interaction, mutant phenotype: PMID 9732268, PMID 9743499]
- CLB5 acts in regulation of mitotic spindle assembly [genetic interaction: PMID 8319908]
- CLB5 acts in G1/S transition of mitotic cell cycle [genetic interaction, mutant phenotype: PMID 8253070, PMID 8319908]
- CLB5 acts in positive regulation of mitotic spindle pole body separation [genetic interaction: PMID 11438663, PMID 16688214]
- CLB5 acts in positive regulation of DNA replication [genetic interaction, mutant phenotype: PMID 8319908, PMID 9734354]
Other statements:
- CLB5 (located in nucleus) [direct assay: PMID 10848575]